Kinase or kinase group: PKC group
Species: Mus musculus
Database: Phospho.ELM

Substrates and sites (11):
- Slc12a5 (solute carrier family 12, member 5): S940 IQSITDESRGSIRRKNPANPR; PMID 17693402
- Prkd1 (protein kinase D1): S744 FGFARIIGEKSFRRSVVGTPA; S748 RIIGEKSFRRSVVGTPAYLAP; PMID 12407104, 2407104
- Irs1 (insulin receptor substrate 1): S318 PASMVGGKPGSFRVRASSDGE; PMID 16129678, 16099431, 16055440
- Hspb1 (heat shock protein family B (small) member 1): S15 RVPFSLLRSPSWEPFRDWYPA; S86 AFSRALNRQLSSGVSEIRQTA; PMID 1332886
- Tnni3 (troponin I, cardiac 3): S23 QPAPAPVRRRSSANYRAYATE; PMID 7592712
- Marcksl1 (MARCKS-like 1): S93 KETPKKKKKFSFKKPFKLSGL; S101 KFSFKKPFKLSGLSFKRNRKE; S104 FKKPFKLSGLSFKRNRKEGGG; PMID 8294430
- Il1r1 (interleukin 1 receptor, type I): T556 RSPLSKHRLLTLDPVRDTKEK; PMID 1828344
- Stxbp1 (syntaxin binding protein 1): S306 IAEVSQEVTRSLKDFSSSKRM; S313 VTRSLKDFSSSKRMNTGEKTT; PMID 12519779, 12950453
- Grin2b (glutamate receptor, ionotropic, NMDA2B (epsilon 2)): S1303 KNRNKLRRQHSYDTFVDLQKE; S1323 EEAALAPRSVSLKDKGRFMDG; PMID 11306676
- Pea15a (proliferation and apoptosis adaptor protein 15A): S104 ELDTKLTRIPSAKKYKDIIRQ; S116 KKYKDIIRQPSEEEIIKLAPP; PMID 8449955
- Lmna (lamin A): S5 METPSQRRATRSGAQ; T199 RRVDAENRLQTLKEELDFQKN; T416 SSQSQGGGSVTKKRKLESSES; T480 RRQNGDDPLMTYRFPPKFTLK; PMID 8477740
